Kinetic measurements of one enzymatic reaction
Glycine max: linoleate 13S-lipoxygenase (EC 1.13.11.12).
  - forward direction; rate law Michaelis-Menten; pH 9, 25 °C; kcat/Km(trans-Resveratrol) 1700 M^-1 s^-1, concentration(unknown compound) 0.16 mg/ml, Vmax 2e-06 mol s^-1 g^-1, concentration(trans-Resveratrol) 0.0002 to 0.005 M, Km(trans-Resveratrol) 0.000126 M, kcat 0.22 s^-1
Glycine max: linoleate 13S-lipoxygenase (EC 1.13.11.12), LOX1.1 (P08170). Source: Oxidation of resveratrol catalyzed by soybean lipoxygenase (PMID 12617600).
  - forward direction; rate law Michaelis-Menten; pH 9, 25 °C; concentration(unknown compound) 0.05 mg/ml, kcat 0.81 s^-1, Km(trans-Resveratrol) 1.86e-05 M, Vmax 7.5e-06 mol s^-1 g^-1, concentration(trans-Resveratrol) 2e-06 to 5e-05 M, kcat/Km(trans-Resveratrol) 4.3e+04 M^-1 s^-1
  - forward direction; inhibited by Nordihydroguaiaretic acid
  - forward direction; inhibited by 2,6-Di-t-butyl-4-methylphenol

Reaction: O2 + trans-Resveratrol <-> Unknown (SABIO-RK)